Pathway figure: TGFB1 induces Jagged1 expression in astrocytes via ALK5 and Smad3 and regulates the balance between oligodendrocyte progenitor proliferation and differentiation
Paper: TGFβ1 induces Jagged1 expression in astrocytes via ALK5 and Smad3 and regulates the balance between oligodendrocyte progenitor proliferation and differentiation. Yueting Zhang, et al. Glia. ;58(8):964-974. PMC2913704, F6
Automatic matches of the figure's words to Homo sapiens gene names (unchecked): SMAD4, SMAD2, SMAD3, TGFB1, NOTCH1

Caption: TGFβ1 (left) binds to its receptor (TβRII) on astrocytes in active MS lesions, activating the serine/threonine receptor kinase ALK5. This leads to phosphorylation and nuclear translocation of Smads 2 and 3 as heterodimers with Smad4, and Jagged1 gene transcription. Jagged1 expressed at the surface of reactive astrocytes binds to Notch1 receptors on OPCs (below), leading to S3 cleavage of Notch1 and nuclear translocation of NICD. Activation of Notch1 signaling alters the balance between OPC proliferation and differentiation. Under the influence of canonical Notch signaling, expansion of the progenitor pool is favored, at the expense of differentiation and myelin formation.
